(S)-1-Phenylethanol (cpd08204) in ModelSEED biochemistry

formula C8H10O, charge 0, mass 122.0; SMILES C[C@H](O)c1ccccc1; InChIKey WAPNOHKVXSQRPX-ZETCQYMHSA-N

Synonyms: (1S)-1-phenylethanol; (S)-1-Phenethyl alcohol; (S)-alpha-methylbenzenemethanol

KEGG C11348; MetaCyc S-1-PHENYLETHANOL; ChEBI 16346

Formed in:
- 1-Phenylethanol <=> (S)-1-Phenylethanol + 2 e- (rxn06903, EC 1.1.-.-)
- O2 + 2 Ethylenzene => 2 (S)-1-Phenylethanol (rxn06913, EC 1.14.12.12)
- NADH + O2 + 3 H+ + 1-Phenylethanol => 2 H2O + NAD + (S)-1-Phenylethanol (rxn06914, EC 1.14.12.12)
- H2O + Ethylenzene + A <=> (S)-1-Phenylethanol + AH2 (rxn06960, EC 1.17.99.2)
- NADH + O2 + H+ + Ethylenzene => H2O + NAD + (S)-1-Phenylethanol (rxn11656, EC 1.14.12.12)
- H2O + Ethylenzene <=> 2 H+ + (S)-1-Phenylethanol (rxn15540, EC 1.17.-.-)
- H2O + Ethylenzene + Acceptor <=> (S)-1-Phenylethanol + Donor-H2 (rxn23312, EC 1.17.99.2)
- C11348 [outside] <=> (S)-1-Phenylethanol [inside] (rxn32267)
- H2O + Ethylenzene + Sulfur-Acceptors <=> 2 H+ + (S)-1-Phenylethanol + Donor-H2 (rxn49171)
Consumed in:
- (S)-1-Phenylethanol <=> 2 H+ + Acetophenone + 2 e- (rxn11652, EC 1.1.-.-, 1.1.1.311)
- NADH + O2 + H+ + (S)-1-Phenylethanol => 2 H2O + NAD + Acetophenone (rxn11657, EC 1.14.12.12)
- (S)-1-Phenylethanol <=> 2 H+ + Acetophenone + e- (rxn31471)
- NAD + (S)-1-Phenylethanol <=> NADH + H+ + Acetophenone (rxn39498, EC 1.1.1.311)